Simulation framework of BrainSim graphically shown
A framework for integrating the songbird brain. E.D. Jarvis, et al. J Comp Physiol A Neuroethol Sens Neural Behav Physiol. ;188(11-12):961-980. PMC2509580, F7

Simulation framework of BrainSim graphically shown. A bird generates behavior (left). It does so from the concurrent activity of four (1–4) of five brain regions (middle). The fifth brain region has activity, but its activity is not linked to behavior. Activity in all five regions concurrently initiates a similar genetic regulatory pathway in each region with positive (+) and negative (−) interactions for 10 genes (right). Genes 11 to 100 are not regulated by activity or other simulated genes. Behavior is modeled to occur immediately after activity, whereas gene synthesis is modeled to occur on the order of minutes
